Regulator: NCOR2
Type: protein
Organism: Homo sapiens
Identifier: Q9Y618
Protein name: Nuclear receptor corepressor 2

Targets:
1. NCOR2 down-regulates AR by acetylation. PMID 12771131
2. NCOR2 down-regulates PGR by acetylation. PMID 12771131
3. NCOR2 up-regulates the activity of BCL6 by binding. PMID 10898795
4. NCOR2 up-regulates BHLHE41 by binding. PMID 12897056
5. NCOR2 up-regulates SNW1 by binding. PMID 10713164
6. NCOR2 up-regulates SPEN by binding. PMID 11331609
7. NCOR2 represses the expression of PPARG by transcriptional regulation. PMID 22395773